11-hexadecenal
Chilo suppressalis, Comparative Toxicogenomics Database, MeSH C061128

11-hexadecenal binds to protein:
- OBP2 (PMID 19523072)
